Possible Homo sapiens genes, matched automatically to the figure's text: CD44, EPHA2, PATJ, RHO

Caption: Regulation of cancer cell functions by hyaluronan (HA)‐receptor interactions. Binding of HA to CD44 has been shown to activate MAPK, Rac, and phosphoinositide 3‐kinase (PI3K) signaling, leading to enhanced cell survival, proliferation, migration, and invasion. The activated PI3K pathway also activates multidrug resistance 1 (MDR1) to mediate multidrug resistance. Receptor for HA‐mediated motility (RHAMM) is known to induce focal adhesion kinase (FAK) and also interacts with CD44 to enhance MAPK activity. HA binding to CD44 variant 10 (CD44v10) induces CD44v10–ephrinA2 receptor (EphA2) complex formation, resulting in RhoA activation and angiogenesis. Akt, protein kinase B; PATJ, Pals1‐associated tight junction.
Paper: Role of hyaluronan in pancreatic cancer biology and therapy: Once again in the spotlight. Norihiro Sato, et al. Cancer Sci. 2016 May;107(5):569-575. PMC4970823, F2
Pathway figure: Regulation of cancer cell functions by hyaluronan (HA)‐receptor interactions
